Curated chemical-gene interactions, Comparative Toxicogenomics Database
Organism: Plutella xylostella

Interactions in context:
- GST-3 protein results in decreased susceptibility to the compound (PMID 9755475)

Compound: Insecticides (MeSH D007306)
